Organism: Bordetella pertussis (strain Tohama I / ATCC BAA-589 / NCTC 13251)

Member: tRNA (guanine-N(7)-)-methyltransferase, gene trmB (BP3692), UniProt Q7VT61, EC 2.1.1.33
  guanosine(46) in tRNA + S-adenosyl-L-methionine = N(7)-methylguanosine(46) in tRNA + S-adenosyl-L-homocysteine [RHEA:42708]
  Function: Catalyzes the formation of N(7)-methylguanine at position 46 (m7G46) in tRNA.
  Evidence for the pathway: by sequence model

Pathway: N(7)-methylguanine-tRNA biosynthesis (trna modification) in Bordetella pertussis (strain Tohama I / ATCC BAA-589 / NCTC 13251).
